Complex: Heterotrimeric G protein complex (GNAS-L, GNB1, GNG5)
Species: Homo sapiens
Database: CORUM
Description: GNAS is alternatively spliced, the variant in this complex is GNAS-L.
Synonyms: GNAS-L-GNB1-GNG5 complex; G protein alpha-beta-gamma trimer; G-protein alpha(s)-L-beta1-gamma5 complex
Functions: heterotrimeric G-protein complex; signal transduction; regulation of G protein-coupled receptor signaling pathway
Cell line: Sf9 cells
Purification: coimmunoprecipitation
Reference: PMID 25733868

Subunits (3):
- GNG5 (G protein subunit gamma 5): Guanine nucleotide-binding protein G(I)/G(S)/G(O) subunit gamma-5
- GNAS (GNAS complex locus): Guanine nucleotide-binding protein G(s) subunit alpha isoforms short
- GNB1 (G protein subunit beta 1): Guanine nucleotide-binding protein G(I)/G(S)/G(T) subunit beta-1
